Nitrogen Metabolism in Escherichia coli O55:H7 str. CB9615
Subsystem of iG2583_1286, a genome-scale metabolic model of Escherichia coli O55:H7 str. CB9615. It holds 10 reactions and 15 genes.

1. Allantoinase, EC 3.5.2.5
   Allantoin + H2O => Allantoate + H+  (cytosol)
   Genes: allB

2. Cyanate aminohydrolase, EC 4.2.1.104
   Cyanate + 3 H+ + Bicarbonate => 2 CO2 + Ammonium  (cytosol)
   Genes: cynS

3. Nitrate reductase (Ubiquinol-8)
   Nitrate [periplasm] + Ubiquinol-8 [cytosol] => H2O [periplasm] + Nitrite [periplasm] + Ubiquinone-8 [cytosol]
   Genes: (napB and napA) and napC and napG and napH

4. Nitrite Reductase (Ubiquinole-8, periplasm)
   2 H+ [periplasm] + Nitrite [periplasm] + 3 Ubiquinol-8 [cytosol] => 2 H2O [periplasm] + Ammonium [periplasm] + 3 Ubiquinone-8 [cytosol]
   Genes: nrfA and nrfB and nrfC and nrfD

5. Nitrite Reductase (Menaquinole-8, periplasm)
   2 H+ [periplasm] + 3 Menaquinol 8 [cytosol] + Nitrite [periplasm] => 2 H2O [periplasm] + 3 Menaquinone 8 [cytosol] + Ammonium [periplasm]
   Genes: nrfA and nrfB and nrfC and nrfD

6. Nitrate reductase (Menaquinol-8) (periplasm), EC 1.7.99.4
   Menaquinol 8 [cytosol] + Nitrate [periplasm] => H2O [periplasm] + Menaquinone 8 [cytosol] + Nitrite [periplasm]
   Genes: (napB and napA) and napC

7. Nitric oxide dioxygenase, EC 1.14.12.17
   NADH + 2 Nitric oxide + 2 O2 => H+ + NAD+ + 2 Nitrate  (cytosol)
   Genes: hmp

8. Nitric oxide dioxygenase, EC 1.14.12.17
   NADPH + 2 Nitric oxide + 2 O2 => H+ + NADP+ + 2 Nitrate  (cytosol)
   Genes: hmp

9. NADH:flavorubredoxin oxidoreductase, EC 1.7.1.14
   H+ + NADH + 2 Nitric oxide => H2O + Nitrous oxide + NAD+  (cytosol)
   Genes: norV and norW

10. Ureidoglycolate hydrolase, EC 3.5.3.19, 3.5.1.116
   H2O + 2 H+ + (-)-Ureidoglycolate => CO2 + Glyoxylate + 2 Ammonium  (cytosol)
   Genes: allA